Organism: Aspergillus fischeri NRRL 181
Core enzymes: chimeric TS

Genes, in cluster order
- NfP450 (NFIA_055490; XP_001258097.1; 547 aa, -): cytochrome P450 monooxygenase NfP450
- NfSS (NFIA_055500; XP_001258098.1; 764 aa, +): terpene synthase NfSS

References: PMID 26332841, doi:10.1021/jacs.5b08319

The cluster makes sesterfisheric acid (FunBGCs FBGC00426).